Reactive Oxygen Species (part 2 of 19)
Homo sapiens, Comparative Toxicogenomics Database, MeSH D017382

- CYP3A4 protein results in increased abundance of Reactive Oxygen Species (PMID 21566342)
- CYP3A5 protein promotes the reaction [tetrandrine results in increased abundance of Reactive Oxygen Species] (PMID 26302866)
- DDAH2 promotes the reaction [tetramethylpyrazine inhibits the reaction [Iron-Dextran Complex results in increased abundance of Reactive Oxygen Species]] (PMID 32135237)
- [Reactive Oxygen Species results in increased oxidation of dimethylselenide] which results in decreased expression of DDIT4-AS1 mRNA (PMID 33656867)
- [[Reactive Oxygen Species results in increased oxidation of dimethylselenide] which results in decreased expression of DDIT4-AS1 mRNA] which results in decreased expression of NPR3 mRNA (PMID 33656867)
- [[Reactive Oxygen Species results in increased oxidation of dimethylselenide] which results in decreased expression of DDIT4-AS1 mRNA] which results in decreased expression of ZNF385D mRNA (PMID 33656867)
- [[Reactive Oxygen Species results in increased oxidation of dimethylselenide] which results in decreased expression of DDIT4-AS1 mRNA] which results in increased expression of HOXB9 mRNA (PMID 33656867)
- [[Reactive Oxygen Species results in increased oxidation of dimethylselenide] which results in decreased expression of DDIT4-AS1 mRNA] which results in increased expression of KCNC4 mRNA (PMID 33656867)
- [[Reactive Oxygen Species results in increased oxidation of dimethylselenide] which results in decreased expression of DDIT4-AS1 mRNA] which results in increased expression of PGPEP1 mRNA (PMID 33656867)
- [[Reactive Oxygen Species results in increased oxidation of dimethylselenide] which results in decreased expression of DDIT4-AS1 mRNA] which results in increased expression of POPDC2 mRNA (PMID 33656867)
- [[Reactive Oxygen Species results in increased oxidation of dimethylselenide] which results in decreased expression of DDIT4-AS1 mRNA] which results in increased expression of PSMB11 mRNA (PMID 33656867)
- [[Reactive Oxygen Species results in increased oxidation of dimethylselenide] which results in decreased expression of DDIT4-AS1 mRNA] which results in increased expression of RIIAD1 mRNA (PMID 33656867)
- [[Reactive Oxygen Species results in increased oxidation of dimethylselenide] which results in decreased expression of DDIT4-AS1 mRNA] which results in increased expression of SSTR5 mRNA (PMID 33656867)
- [[Reactive Oxygen Species results in increased oxidation of dimethylselenide] which results in decreased expression of DDIT4-AS1 mRNA] which results in increased expression of TP53I11 mRNA (PMID 33656867)
- [[Reactive Oxygen Species results in increased oxidation of dimethylselenide] which results in decreased expression of DDIT4-AS1 mRNA] which results in increased expression of WNT9A mRNA (PMID 33656867)
- [[Reactive Oxygen Species results in increased oxidation of dimethylselenide] which results in decreased expression of DDIT4-AS1 mRNA] which results in increased expression of ZBTB5 mRNA (PMID 33656867)
- DFFB protein results in decreased abundance of Reactive Oxygen Species (PMID 31401084)
- SNCA gene inhibits the reaction [DJR-1.1 mutant form promotes the reaction [manganese chloride results in increased abundance of Reactive Oxygen Species]] (PMID 24452053)
- [Reactive Oxygen Species results in increased oxidation of dimethylselenide] which results in increased expression of DLGAP1-AS2 mRNA (PMID 33656867)
- [[Reactive Oxygen Species results in increased oxidation of dimethylselenide] which results in increased expression of DLGAP1-AS2 mRNA] which results in decreased expression of EGLN3 mRNA (PMID 33656867)
- [[Reactive Oxygen Species results in increased oxidation of dimethylselenide] which results in increased expression of DLGAP1-AS2 mRNA] which results in decreased expression of METRN mRNA (PMID 33656867)
- [[Reactive Oxygen Species results in increased oxidation of dimethylselenide] which results in increased expression of DLGAP1-AS2 mRNA] which results in decreased expression of NPR3 mRNA (PMID 33656867)
- [[Reactive Oxygen Species results in increased oxidation of dimethylselenide] which results in increased expression of DLGAP1-AS2 mRNA] which results in decreased expression of S100A2 mRNA (PMID 33656867)
- [[Reactive Oxygen Species results in increased oxidation of dimethylselenide] which results in increased expression of DLGAP1-AS2 mRNA] which results in increased expression of INHBA mRNA (PMID 33656867)
- [[Reactive Oxygen Species results in increased oxidation of dimethylselenide] which results in increased expression of DLGAP1-AS2 mRNA] which results in increased expression of IQSEC3 mRNA (PMID 33656867)
- [[Reactive Oxygen Species results in increased oxidation of dimethylselenide] which results in increased expression of DLGAP1-AS2 mRNA] which results in increased expression of IRGQ mRNA (PMID 33656867)
- [[Reactive Oxygen Species results in increased oxidation of dimethylselenide] which results in increased expression of DLGAP1-AS2 mRNA] which results in increased expression of KIAA1614 mRNA (PMID 33656867)
- [[Reactive Oxygen Species results in increased oxidation of dimethylselenide] which results in increased expression of DLGAP1-AS2 mRNA] which results in increased expression of NYAP1 mRNA (PMID 33656867)
- [[Reactive Oxygen Species results in increased oxidation of dimethylselenide] which results in increased expression of DLGAP1-AS2 mRNA] which results in increased expression of SEMA3G mRNA (PMID 33656867)
- [[Reactive Oxygen Species results in increased oxidation of dimethylselenide] which results in increased expression of DLGAP1-AS2 mRNA] which results in increased expression of ZNF114 mRNA (PMID 33656867)
- [[Reactive Oxygen Species results in increased oxidation of dimethylselenide] which results in increased expression of DLGAP1-AS2 mRNA] which results in increased expression of ZNF662 mRNA (PMID 33656867)
- Reactive Oxygen Species results in increased phosphorylation of and results in increased activity of EDN1 protein (PMID 11603923)
- [[EGF protein binds to 1,2-dioleoyl-3-phosphoethanolamine-n-(poly(ethyleneglycol))-hydroxy succinamide] co-treated with [1,2-distearoyllecithin co-treated with Cholesterol co-treated with 1,2-distearoyl-sn-glycero-3-phosphoethanolamine-N-methoxy-poly(ethylene glycol 2000)]] affects the abundance of Reactive Oxygen Species (PMID 35385781)
- [[EGF protein binds to 1,2-dioleoyl-3-phosphoethanolamine-n-(poly(ethyleneglycol))-hydroxy succinamide] co-treated with [1,2-distearoyllecithin co-treated with Cholesterol co-treated with 1,2-distearoyl-sn-glycero-3-phosphoethanolamine-N-methoxy-poly(ethylene glycol 2000)]] affects the reaction [Silver Compounds affects the abundance of Reactive Oxygen Species] (PMID 35385781)
- [[[EGF protein binds to 1,2-dioleoyl-3-phosphoethanolamine-n-(poly(ethyleneglycol))-hydroxy succinamide] co-treated with [1,2-distearoyllecithin co-treated with Cholesterol co-treated with 1,2-distearoyl-sn-glycero-3-phosphoethanolamine-N-methoxy-poly(ethylene glycol 2000)]] co-treated with Silver Compounds] affects the abundance of Reactive Oxygen Species (PMID 35385781)
- EGF protein inhibits the reaction [[[[EGF protein binds to 1,2-dioleoyl-3-phosphoethanolamine-n-(poly(ethyleneglycol))-hydroxy succinamide] co-treated with [1,2-distearoyllecithin co-treated with Cholesterol co-treated with 1,2-distearoyl-sn-glycero-3-phosphoethanolamine-N-methoxy-poly(ethylene glycol 2000)]] co-treated with Silver Compounds] affects the abundance of Reactive Oxygen Species] (PMID 35385781)
- EGR1 protein results in increased chemical synthesis of and results in increased activity of Reactive Oxygen Species (PMID 12517959)
- [EGR1 protein results in increased chemical synthesis of and results in increased activity of Reactive Oxygen Species] which results in decreased transport of Sodium (PMID 12517959)
- sanguinarine promotes the reaction [Reactive Oxygen Species results in increased activity of EGR1 protein] (PMID 23660334)
- ELANE protein results in increased abundance of Reactive Oxygen Species (PMID 10843967, 11919081)
- Reactive Oxygen Species affects the reaction [ELANE protein results in increased expression of MUC5AC mRNA] (PMID 10843967)
- Reactive Oxygen Species promotes the reaction [ELANE protein results in increased expression of MUC5AC mRNA] (PMID 11919081)
- [[Reactive Oxygen Species results in increased oxidation of dimethylselenide] which results in increased expression of LINC01629 mRNA] which results in decreased expression of EPB41L1 mRNA (PMID 33656867)
- EPO protein results in decreased abundance of Reactive Oxygen Species (PMID 12200812)
- ESR2 protein promotes the reaction [Estradiol results in decreased abundance of Reactive Oxygen Species] (PMID 20463317)
- [Lithocholic Acid results in increased abundance of Reactive Oxygen Species] which results in increased activity of FAS protein (PMID 19054763)
- [Lithocholic Acid results in increased abundance of Reactive Oxygen Species] which results in increased localization of and results in increased activity of FAS protein (PMID 19054763)
- [Acetylcysteine results in decreased abundance of Reactive Oxygen Species] which results in decreased expression of FASLG mRNA (PMID 22429591)
- SOD2 protein inhibits the reaction [Reactive Oxygen Species results in increased expression of FASLG] (PMID 22429591)
- [SOD2 protein results in decreased abundance of Reactive Oxygen Species] which results in decreased activity of FASLG protein (PMID 22429591)
- [FIBH protein binds to FIB-L protein] which results in increased chemical synthesis of Reactive Oxygen Species (PMID 29719092)
- FN1 protein modified form results in increased abundance of Reactive Oxygen Species (PMID 17395008)
- [Glucose results in increased abundance of Reactive Oxygen Species] which results in increased expression of and results in increased secretion of FN1 protein (PMID 15086456)
- [SOD2 protein results in decreased abundance of Reactive Oxygen Species] which results in decreased expression of FOS mRNA (PMID 12361705)
- [[NBD peptide, mouse results in decreased expression of FTH1 mRNA] which results in increased abundance of Iron] which results in increased abundance of Reactive Oxygen Species (PMID 19258503)
- Acetylcysteine inhibits the reaction [[xanthatin results in increased expression of GADD45G mRNA] which results in increased abundance of Reactive Oxygen Species] (PMID 23313378)
- [xanthatin results in increased expression of GADD45G mRNA] which results in increased abundance of Reactive Oxygen Species (PMID 23313378)
- GCLC gene SNP results in decreased abundance of Reactive Oxygen Species (PMID 32715377)
- [[Glutathione deficiency results in increased abundance of Reactive Oxygen Species] which results in increased activity of NFE2L2 protein] which results in increased expression of GCLC protein (PMID 21728338)
- [[[Glutathione deficiency results in increased abundance of Reactive Oxygen Species] which results in increased activity of NFE2L2 protein] which results in increased expression of GCLC protein] which results in increased abundance of Glutathione (PMID 21728338)
- GCLM gene SNP results in decreased abundance of Reactive Oxygen Species (PMID 32715377)
- NGB protein inhibits the reaction [[GLB-13 gene mutant form results in increased susceptibility to Paraquat] which results in increased abundance of Reactive Oxygen Species] (PMID 23508993)
- [frenolicin B results in decreased activity of GLRX3 protein] which results in increased abundance of Reactive Oxygen Species (PMID 30661989)
- TP53 protein promotes the reaction [Reactive Oxygen Species results in increased expression of GPX1 protein] (PMID 21042727)
- [2,3,5-(triglutathion-S-yl)hydroquinone results in increased abundance of Reactive Oxygen Species] which affects the activity of GTF2I protein (PMID 31165168)
- HBB gene mutant form results in increased abundance of Reactive Oxygen Species (PMID 29255069)
- NFE2L2 gene mutant form promotes the reaction [HBB gene mutant form results in increased abundance of Reactive Oxygen Species] (PMID 29255069)
- HBEGF protein mutant form results in increased abundance of Reactive Oxygen Species (PMID 19193634)
- [Arsenic results in increased abundance of Reactive Oxygen Species] which results in increased expression of HIF1A protein (PMID 21687637)
- [[Arsenic results in increased abundance of Reactive Oxygen Species] which results in increased expression of HIF1A protein] which results in increased expression of VEGFA mRNA (PMID 21687637)
- diphenyleneiodonium inhibits the reaction [[Arsenic results in increased abundance of Reactive Oxygen Species] which results in increased expression of HIF1A protein] (PMID 21687637)
- diphenyleneiodonium inhibits the reaction [[[Arsenic results in increased abundance of Reactive Oxygen Species] which results in increased expression of HIF1A protein] which results in increased expression of VEGFA mRNA] (PMID 21687637)
- Reactive Oxygen Species affects the reaction [cobaltous chloride results in increased expression of HIF1A protein] (PMID 17015263)
- [[15-deoxy-delta(12,14)-prostaglandin J2 results in increased expression of and results in increased activity of HMOX1 protein] which results in increased abundance of Iron] which results in increased abundance of Reactive Oxygen Species (PMID 19136476)
- [[[15-deoxy-delta(12,14)-prostaglandin J2 results in increased expression of and results in increased activity of HMOX1 protein] which results in increased abundance of Iron] which results in increased abundance of Reactive Oxygen Species] which results in increased expression of MMP1 protein (PMID 19136476)
- Acetylcysteine inhibits the reaction [[[[15-deoxy-delta(12,14)-prostaglandin J2 results in increased expression of and results in increased activity of HMOX1 protein] which results in increased abundance of Iron] which results in increased abundance of Reactive Oxygen Species] which results in increased expression of MMP1 protein] (PMID 19136476)
- Acetylcysteine inhibits the reaction [[tin protoporphyrin IX results in decreased activity of HMOX1 protein] which results in increased chemical synthesis of Reactive Oxygen Species] (PMID 12690112)
- Bilirubin inhibits the reaction [[tin protoporphyrin IX results in decreased activity of HMOX1 protein] which results in increased chemical synthesis of Reactive Oxygen Species] (PMID 12690112)
- [Biological Products results in increased expression of HMOX1 protein] inhibits the reaction [tert-Butylhydroperoxide results in increased abundance of Reactive Oxygen Species] (PMID 23266269)
- [butein results in increased expression of HMOX1 protein] inhibits the reaction [Hydrogen Peroxide results in increased abundance of Reactive Oxygen Species] (PMID 23318726)
- [cobaltiprotoporphyrin results in increased activity of HMOX1 protein] inhibits the reaction [Hydrogen Peroxide results in increased abundance of Reactive Oxygen Species] (PMID 23318726)
- [cobaltiprotoporphyrin results in increased activity of HMOX1 protein] which results in decreased chemical synthesis of Reactive Oxygen Species (PMID 12690112)
- [cobaltiprotoporphyrin results in increased expression of HMOX1 protein] inhibits the reaction [IL1B protein results in increased abundance of Reactive Oxygen Species] (PMID 19428335)
- [Hemin results in increased activity of HMOX1 protein] which results in decreased chemical synthesis of Reactive Oxygen Species (PMID 12690112)
- HMOX1 protein affects the chemical synthesis of Reactive Oxygen Species (PMID 12690112)
- HMOX1 protein inhibits the reaction [Gentamicins results in increased abundance of Reactive Oxygen Species] (PMID 18842672)
- Reactive Oxygen Species affects the reaction [sulforaphane promotes the reaction [NFE2L2 protein results in increased expression of HMOX1 protein]] (PMID 22019695)
- [tin protoporphyrin IX results in decreased activity of HMOX1 protein] inhibits the reaction [3-butylidene-4,5,6,7-tetrahydro-6,7-dihydroxy-1(3H)-isobenzofuranone inhibits the reaction [Hydrogen Peroxide results in increased abundance of Reactive Oxygen Species]] (PMID 19961840)
- [tin protoporphyrin IX results in decreased activity of HMOX1 protein] which results in increased chemical synthesis of Reactive Oxygen Species (PMID 12690112)
- [tin protoporphyrin IX results in decreased expression of and results in decreased activity of HMOX1 protein] inhibits the reaction [butein inhibits the reaction [Hydrogen Peroxide results in increased abundance of Reactive Oxygen Species]] (PMID 23318726)
- zinc protoporphyrin inhibits the reaction [HMOX1 protein inhibits the reaction [TNF protein results in increased abundance of Reactive Oxygen Species]] (PMID 19608869)
- [[Reactive Oxygen Species results in increased oxidation of dimethylselenide] which results in increased expression of PICART1 mRNA] which results in decreased expression of HOXB4 mRNA (PMID 33656867)
- HRAS protein affects the abundance of Reactive Oxygen Species (PMID 22307971)
- HRAS protein affects the reaction [2-amino-1-methyl-6-phenylimidazo(4,5-b)pyridine results in increased abundance of Reactive Oxygen Species] (PMID 22307971)
- [Mercuric Chloride results in increased abundance of Reactive Oxygen Species] which results in increased expression of HSPA1A mRNA (PMID 16324719)
- HSPD1 protein promotes the reaction [[TNF protein results in increased expression of SOD2 mRNA] which results in decreased chemical synthesis of Reactive Oxygen Species] (PMID 20351780)
- [IFNB1 protein co-treated with Tretinoin] results in increased abundance of Reactive Oxygen Species (PMID 16826196)
- [Eosine I Bluish results in increased abundance of Reactive Oxygen Species] which results in increased expression of IFNG mRNA (PMID 22440610)
- IGF1 protein results in increased abundance of Reactive Oxygen Species (PMID 20733350)
- [IGF1 protein results in increased abundance of Reactive Oxygen Species] which results in increased expression of ZNF143 protein (PMID 20733350)
- monodansylcadaverine inhibits the reaction [IGF1 protein results in increased abundance of Reactive Oxygen Species] (PMID 20733350)
- monodansylcadaverine inhibits the reaction [[IGF1 protein results in increased abundance of Reactive Oxygen Species] which results in increased expression of ZNF143 protein] (PMID 20733350)
- diphenyleneiodonium inhibits the reaction [IL18 protein results in increased abundance of Reactive Oxygen Species] (PMID 19561311)
- IL18 protein results in increased abundance of Reactive Oxygen Species (PMID 19561311)
- Resveratrol inhibits the reaction [IL18 protein results in increased abundance of Reactive Oxygen Species] (PMID 19561311)
- 4-amino-5-(4-methylphenyl)-7-(tert-butyl)pyrazolo(3,4-d)pyrimidine inhibits the reaction [IL1B protein results in increased abundance of Reactive Oxygen Species] (PMID 19281832)
- acetovanillone inhibits the reaction [IL1B protein results in increased abundance of Reactive Oxygen Species] (PMID 19281832, 27393034)
- Acetylcysteine inhibits the reaction [IL1B protein results in increased abundance of Reactive Oxygen Species] (PMID 19281832, 27393034)
- diphenyleneiodonium inhibits the reaction [IL1B protein results in increased abundance of Reactive Oxygen Species] (PMID 19281832, 27393034)
- Go 6976 inhibits the reaction [IL1B protein results in increased abundance of Reactive Oxygen Species] (PMID 19281832)
- IL1B protein results in increased abundance of Reactive Oxygen Species (PMID 10802230, 11710721, 16582018)
- [[IL6 protein co-treated with IL1B protein co-treated with TNF protein] affects the susceptibility to [Testosterone co-treated with Estradiol co-treated with Progesterone]] which affects the abundance of Reactive Oxygen Species (PMID 20621171)
- Resveratrol inhibits the reaction [IL1B protein results in increased secretion of Reactive Oxygen Species] (PMID 17959154)
- [[Testosterone co-treated with Estradiol co-treated with Progesterone] affects the susceptibility to [IL6 protein co-treated with IL1B protein co-treated with TNF protein]] which affects the abundance of Reactive Oxygen Species (PMID 20621171)
- tricarbonyldichlororuthenium (II) dimer inhibits the reaction [IL1B protein results in increased abundance of Reactive Oxygen Species] (PMID 27393034)
- [[Reactive Oxygen Species results in increased oxidation of dimethylselenide] which results in increased expression of PINCR mRNA] which results in increased expression of IL1RL1 mRNA (PMID 33656867)
- [6-hydroxy-2,5,7,8-tetramethylchroman-2-carboxylic acid results in decreased abundance of Reactive Oxygen Species] which results in decreased expression of IL2 mRNA (PMID 22429591)
- [Acetylcysteine results in decreased abundance of Reactive Oxygen Species] which results in decreased expression of IL2 mRNA (PMID 22429591)
- SOD2 protein inhibits the reaction [Reactive Oxygen Species results in increased expression of IL2] (PMID 22429591)
- [SOD2 protein results in decreased abundance of Reactive Oxygen Species] which results in decreased secretion of IL2 protein (PMID 22429591)
- [SOD2 protein results in decreased abundance of Reactive Oxygen Species] which results in decreased expression of JUN mRNA (PMID 12361705)
- [[Reactive Oxygen Species results in increased oxidation of dimethylselenide] which results in decreased expression of THY1-AS1 mRNA] which results in increased expression of KCNA7 mRNA (PMID 33656867)
- [[Reactive Oxygen Species results in increased oxidation of dimethylselenide] which results in increased expression of PICART1 mRNA] which results in increased expression of KCNA7 mRNA (PMID 33656867)
- [iron(III)-ascorbic acid complex results in increased abundance of Reactive Oxygen Species] affects the reaction [KCNH2 protein affects the transport of Potassium] (PMID 9326673)
- [iron(III)-ascorbic acid complex results in increased abundance of Reactive Oxygen Species] which affects the activity of KCNH2 protein (PMID 9326673)
- KHK protein promotes the reaction [Fructose results in increased abundance of Reactive Oxygen Species] (PMID 19158351)
- LAT2 protein results in decreased abundance of Reactive Oxygen Species (PMID 32587277)
- [3-dihydroxy-6-methyl-7-(phenylmethyl)-4-propylnaphthalene-1-carboxylic acid binds to and results in decreased activity of LDHA protein] which results in increased abundance of Reactive Oxygen Species (PMID 20133848)
- adenosine-3',5'-cyclic phosphorothioate inhibits the reaction [LEP protein results in increased chemical synthesis of Reactive Oxygen Species] (PMID 11342529)
- Carbonyl Cyanide m-Chlorophenyl Hydrazone inhibits the reaction [LEP protein results in increased chemical synthesis of Reactive Oxygen Species] (PMID 11342529)
- Genistein inhibits the reaction [LEP protein results in increased chemical synthesis of Reactive Oxygen Species] (PMID 11342529)
- Glucose promotes the reaction [LEP protein results in increased chemical synthesis of Reactive Oxygen Species] (PMID 11342529)
- LEP protein promotes the reaction [Glucose results in increased chemical synthesis of Reactive Oxygen Species] (PMID 11342529)
- LEP protein results in increased chemical synthesis of Reactive Oxygen Species (PMID 11342529)
- manganese(III)-tetrakis(4-benzoic acid)porphyrin inhibits the reaction [LEP protein results in increased chemical synthesis of Reactive Oxygen Species] (PMID 11342529)
- N-(2-(4-bromocinnamylamino)ethyl)-5-isoquinolinesulfonamide inhibits the reaction [LEP protein results in increased chemical synthesis of Reactive Oxygen Species] (PMID 11342529)
- Rotenone inhibits the reaction [LEP protein results in increased chemical synthesis of Reactive Oxygen Species] (PMID 11342529)
- Thenoyltrifluoroacetone inhibits the reaction [LEP protein results in increased chemical synthesis of Reactive Oxygen Species] (PMID 11342529)
- [LGALS1 protein binds to Naphthoquinones] which results in increased abundance of Reactive Oxygen Species (PMID 20695460)
- LGALS1 protein modified form results in increased abundance of Reactive Oxygen Species (PMID 20695460)
- LGALS3 protein results in increased abundance of Reactive Oxygen Species (PMID 34894372)
- [Reactive Oxygen Species results in increased oxidation of dimethylselenide] which results in increased expression of LINC01629 mRNA (PMID 33656867)
- [[Reactive Oxygen Species results in increased oxidation of dimethylselenide] which results in increased expression of LINC01629 mRNA] which results in decreased expression of THY1 mRNA (PMID 33656867)
- [[Reactive Oxygen Species results in increased oxidation of dimethylselenide] which results in increased expression of LINC01629 mRNA] which results in increased expression of MEF2A mRNA (PMID 33656867)
- [[Reactive Oxygen Species results in increased oxidation of dimethylselenide] which results in increased expression of LINC01629 mRNA] which results in increased expression of MYPN mRNA (PMID 33656867)
- [[Reactive Oxygen Species results in increased oxidation of dimethylselenide] which results in increased expression of LINC01629 mRNA] which results in increased expression of OTOG mRNA (PMID 33656867)
- [[Reactive Oxygen Species results in increased oxidation of dimethylselenide] which results in increased expression of LINC01629 mRNA] which results in increased expression of STAB1 mRNA (PMID 33656867)
- [[Reactive Oxygen Species results in increased oxidation of dimethylselenide] which results in increased expression of LINC01629 mRNA] which results in increased expression of TRIM8 mRNA (PMID 33656867)
- [[Reactive Oxygen Species results in increased oxidation of dimethylselenide] which results in increased expression of LINC01629 mRNA] which results in increased expression of ZNF672 mRNA (PMID 33656867)
- [Reactive Oxygen Species results in increased oxidation of dimethylselenide] which results in increased expression of LINC01679 mRNA (PMID 33656867)
- [[Reactive Oxygen Species results in increased oxidation of dimethylselenide] which results in increased expression of LINC01679 mRNA] which results in increased expression of PGPEP1 mRNA (PMID 33656867)
- [[Reactive Oxygen Species results in increased oxidation of dimethylselenide] which results in increased expression of LINC01679 mRNA] which results in increased expression of PSMB11 mRNA (PMID 33656867)
- [[Reactive Oxygen Species results in increased oxidation of dimethylselenide] which results in increased expression of LINC01679 mRNA] which results in increased expression of ZNF37A mRNA (PMID 33656867)
- [2-(2-amino-3-methoxyphenyl)-4H-1-benzopyran-4-one results in decreased activity of MAP2K1 protein] inhibits the reaction [Tetradecanoylphorbol Acetate results in increased abundance of Reactive Oxygen Species] (PMID 16945329)
- MAP2K4 protein affects the reaction [diallyl trisulfide results in increased abundance of Reactive Oxygen Species] (PMID 16707465)
- 1,2-Dihydroxybenzene-3,5-Disulfonic Acid Disodium Salt inhibits the reaction [[Apigenin results in increased abundance of Reactive Oxygen Species] which results in increased phosphorylation of and results in increased activity of MAPK1 protein] (PMID 19647729)
- acetovanillone inhibits the reaction [[Lipopolysaccharides results in increased abundance of Reactive Oxygen Species] which results in increased phosphorylation of MAPK1 protein] (PMID 21391979)
- Acetylcysteine inhibits the reaction [[Lipopolysaccharides results in increased abundance of Reactive Oxygen Species] which results in increased phosphorylation of MAPK1 protein] (PMID 21391979)
- [Apigenin results in increased abundance of Reactive Oxygen Species] which results in increased phosphorylation of and results in increased activity of MAPK1 protein (PMID 19647729)
- [Arsenic results in increased abundance of Reactive Oxygen Species] which results in increased phosphorylation of and results in increased activity of MAPK1 protein (PMID 21687637)
- diphenyleneiodonium inhibits the reaction [[Arsenic results in increased abundance of Reactive Oxygen Species] which results in increased phosphorylation of and results in increased activity of MAPK1 protein] (PMID 21687637)
- diphenyleneiodonium inhibits the reaction [[Lipopolysaccharides results in increased abundance of Reactive Oxygen Species] which results in increased phosphorylation of MAPK1 protein] (PMID 21391979)
- [Lipopolysaccharides results in increased abundance of Reactive Oxygen Species] which results in increased phosphorylation of MAPK1 protein (PMID 21391979)
- Reactive Oxygen Species affects the reaction [2,3,5-(triglutathion-S-yl)hydroquinone results in increased phosphorylation of and results in increased activity of MAPK1 protein] (PMID 21135414)
- Reactive Oxygen Species affects the reaction [Tetradecanoylphorbol Acetate results in increased phosphorylation of MAPK1 protein] (PMID 19804834)
- [U 0126 results in decreased phosphorylation of and results in decreased activity of [MAPK1 protein co-treated with MAPK3 protein]] inhibits the reaction [Cyclosporine results in increased abundance of Reactive Oxygen Species] (PMID 22147139)
- [U 0126 results in decreased phosphorylation of and results in decreased activity of [MAPK1 protein co-treated with MAPK3 protein]] which results in decreased abundance of Reactive Oxygen Species (PMID 22147139)
- [[Bortezomib co-treated with Butyrates] results in increased abundance of Reactive Oxygen Species] which results in increased phosphorylation of and results in increased activity of MAPK10 protein (PMID 15173093)
